MNXR179234: Lysophospholipase L (acyl-glycerophosphoethanolamine)

Reaction: 69 hexadecanoate (MNXM108) + 2 octadecanoate (MNXM236) + 13 tetradecanoate (MNXM314) + 6 Octadecatetraenoic acid (n-C18:4) (MNXM588430) + 3 octadecenoate (MNXM65309) + 3 octadecynoic acid (MNXM65318) + 100 sn-glycero-3-phosphoethanolamine (MNXM734941) + 4 hexadecenoate (MNXM900) = 2 acyl-glycerophosphoethanolamine (S. typhimurium) (MNXM491061) + 100 H2O (WATER)
Not balanced or not checked.
Compounds:
- hexadecanoate (MNXM108; chebi:7896), C16H31O2, charge -1, SMILES CCCCCCCCCCCCCCCC(=O)[O-]
- octadecanoate (MNXM236; chebi:25629), C18H35O2, charge -1, SMILES CCCCCCCCCCCCCCCCCC(=O)[O-]
- tetradecanoate (MNXM314; chebi:30807), C14H27O2, charge -1, SMILES CCCCCCCCCCCCCC(=O)[O-]
- Octadecatetraenoic acid (n-C18:4) (MNXM588430; seedM:cpd29719)
- octadecenoate (MNXM65309; chebi:78049), CO2*, charge -1, SMILES [*]C(=O)[O-]
- octadecynoic acid (MNXM65318; chebi:36034)
- sn-glycero-3-phosphoethanolamine (MNXM734941; chebi:143890), C5H14NO6P, charge 0, SMILES [NH3+]CCOP(=O)([O-])OC[C@H](O)CO
- hexadecenoate (MNXM900; seedM:cpd15237)
- acyl-glycerophosphoethanolamine (S. typhimurium) (MNXM491061; seedM:cpd29707)
- H2O (WATER; mnx:WATER), H2O, charge 0, SMILES [H]O[H]

The same reaction in each source database:
- ModelSEED rxn30490 (Lysophospholipase L (acyl-glycerophosphoethanolamine); LPLIPA2_ST2): H2O + 0.02 acyl-glycerophosphoethanolamine (S. typhimurium) = H+ + 0.69 Palmitate + Glycerophosphoethanolamine + 0.02 ocdca + 0.13 Myristic acid + 0.04 hexadecenoate + 0.03 octadecenoate + 0.03 octadecynoate + 0.06 Octadecatetraenoic acid (n-C18:4)
